Target: ZC3H12A
Organism: Homo sapiens
Identifier: Q5D1E8
Protein name: Endoribonuclease ZC3H12A

Regulation collected from pathway and interaction resources:
- Signalling regulators without a cited paper, each activates ZC3H12A: CCL2 [Wang]
- ELK1 (ETS domain-containing protein Elk-1) induces transcription of ZC3H12A [ExTRI, NTNU.Curated, Pavlidis2021; PMID 20137095]
- SRF (Serum response factor) induces transcription of ZC3H12A [ExTRI, NTNU.Curated, Pavlidis2021; PMID 20137095]
- STAT6 (Signal transducer and activator of transcription 6) regulates transcription of ZC3H12A [PAZAR; PMID 21828071]
- TRIM28 (Transcription intermediary factor 1-beta) regulates transcription of ZC3H12A [PAZAR; PMID 17542650]
- hsa-miR-193;hsa-miR-193a targets the mRNA of ZC3H12A [miRTarBase; PMID 33544962]
- Binding partners, no direction known: AHSP [HPRD, IntAct, SPIKE; PMID 16189514, 25416956, 17145710]; BTRC [HINT, IntAct, Lit-BM-17; PMID 24270572, 21900206, 21988832]; P4HA3 [HuRI, IntAct; PMID 25416956, 32296183]; SMAD3 [InnateDB, Lit-BM-17; PMID 21988832]; TANK [HINT, HPRD, SPIKE; PMID 25861989, 16189514, 17145710]; ZC3H12A [BioGRID, HINT; PMID 19909337, 23355615, 29471506, 29743536, 22561375]

Intercellular roles and location: intracellular